SynGO synapse annotation of Syt7
Organism: Drosophila melanogaster
Type: Gene Ontology causal activity model
Rationale: Figure 2E-F: Evoked SV fusion (excitatory evoked junctional current (eEJC)) was dramatically enhanced in Syt7M1 single mutants and elevated to an intermediate level in Syt7M1 heterozygotes. Figure 2J-K: Loss of SYT7 increased evoked release regardless of whether quantal content was estimated using eEJC amplitude (which primarily measures synchronous release, 98% increase) or eEJC charge (which measures both synchronous and asynchronous release, 128% increase). Figure 2L: The enhanced evoked release in Syt7M1 was observed over a large range of extracellular [Ca2+] spanning from 0.175 to 2 mM. Although the Ca2+ response curve shifted leftward over the entire range in Syt7M1, regression analysis revealed no significant difference in the Ca2+ cooperativity of release. The synaptic levels of SYT7 are likely to be rate-limiting for its ability to regulate synaptic transmission since Syt7M1/+ heterozygotes displayed an intermediate increase in evoked release compared to Syt7M1 null mutants. To determine if the effects of SYT7 are dosage-sensitive, SYT7 was overexpressed 2.5-fold by driving a UAS-Syt7 transgene with neuronal elavC155-GAL4. Figure 3D-E: SYT7 overexpression caused a striking reduction in eEJC amplitude and eEJC charge. Figure S3: To determine if the inhibitory action of SYT7 on SV release is secondary to a presynaptic role, SYT7 was overexpressed postsynaptically using the muscle-specific Mhc-GAL4 driver. Overexpression of SYT7 in muscles had no effect on eEJC amplitude or kinetics. Figure 4-5: Ultrastructural analysis of Syt7 mutant showed no difference in the number of AZs or docked synaptic vesicles indicating that the effect on evoked synaptic release might be due to an effect on the release probability. Figure 6: Quantal imaging approach was used to map release probabilities (Pr) at the AZ of the Drosophila NMJs by expressing myristoylated GCaMP6s in muscles. Figure 6B: AZs formed by single motor neurons in Syt7M1 displayed heterogeneous Pr. Figure 6C: Pr distribution was strikingly different between the genotypes, with a greater number of high Pr and fewer low Pr AZs at Syt7M1 NMJs. Figure 6D: Overall, mean Pr was increased 2-fold in SYT7 mutant compared to WT indicative of an increase in average Pr across the AZ population in the absence of Syt7. In conclusion, SYT7 negatively regulates synaptic vesicle release.. Experimental description: To generate Syt7M1, guide RNA containing pCFD4 plasmid was injected into vasa-Cas9 embryos (BDSC #56552) by Best Gene Inc (Chino Hills, CA, USA). Syt7M1 and an unaffected injection line (control) were brought into the white background and the vasa-Cas9 chromosome was removed.
Gene products: Syt7

Annotated activities:
1. activity of Syt7 [genetically encoded fluorescent electrophysiology assay, knockout, patch-clamp recording: PMID 32343229]
   part of: regulation of synaptic vesicle exocytosis (occurs in neuromuscular junction) [PMID 32343229]